A compound

## Properties
  Formula: C16H23NO6
  Exact mass: 325.1525
  Mol weight: 325.36

## Classification
  Phytochemical compounds > Alkaloids > Alkaloids derived from ornithine > Pyrrolizidine alkaloids

The compound described above: Monocrotaline
KEGG compound C10350

## Cross-references
  CAS: 315-22-0
  PubChem: 12536
  KNApSAcK: C00002101
  NIKKAJI: J107.104A
